# THUMPD2
Organism: Homo sapiens
Identifier: Q9BTF0
Protein name: U6 snRNA (guanine-N(2))-methyltransferase THUMPD2

Regulation collected from pathway and interaction resources:
AR (Androgen receptor) regulates transcription of THUMPD2 [HTRIdb; PMID 20610535]

Intercellular roles and location: intracellular